(R)-pantothenate biosynthesis in Mycobacterium sp. (strain KMS)

Class: Cofactor biosynthesis

Sub-pathway: (R)-pantoate from 3-methyl-2-oxobutanoate
Step 1 of 2: 3-methyl-2-oxobutanoate hydroxymethyltransferase, gene panB (Mkms_3394), UniProt A1UID0, EC 2.1.2.11
  (6R)-5,10-methylene-5,6,7,8-tetrahydrofolate + 3-methyl-2-oxobutanoate + H2O = 2-dehydropantoate + (6S)-5,6,7,8-tetrahydrofolate [RHEA:11824]
  Cofactors: Mg(2+)
  Location: Cytoplasm
  Function: Catalyzes the reversible reaction in which hydroxymethyl group from 5,10-methylenetetrahydrofolate is transferred onto alpha-ketoisovalerate to form ketopantoate.
  Evidence for the pathway: by sequence model

Sub-pathway: beta-alanine from L-aspartate
Step 1 of 1: Aspartate 1-decarboxylase, gene panD (Mkms_4847), UniProt A1UMH9, EC 4.1.1.11
  L-aspartate + H(+) = beta-alanine + CO2 [RHEA:19497]
  Cofactors: pyruvate
  Location: Cytoplasm
  Evidence for the pathway: by sequence model

Sub-pathway: (R)-pantothenate from (R)-pantoate and beta-alanine
Step 1 of 1: Pantothenate synthetase, gene panC (Mkms_4848), UniProt A1UMI0, EC 6.3.2.1
  (R)-pantoate + beta-alanine + ATP = (R)-pantothenate + AMP + diphosphate + H(+) [RHEA:10912]
  Location: Cytoplasm
  Evidence for the pathway: by sequence model
